Up Regulation, SCD-1 leads to Accumulation, Triglyceride
Key event relationship 1657, AOP-Wiki
Upstream event: Up Regulation, SCD-1
Downstream event: Accumulation, Triglyceride

Part of:
- AhR activation leading to hepatic steatosis (AOP 57)